MNXR160608: Poly 3 hydroxyalkanoate polymerase

Reaction: C120 Medium chain length Polyhydroxyalkanoate (MNXM1092037) + CoA (MNXM727276) = Pre existent Polyhydroxyalkanoate granule (MNXM1092425) + (3R)-3-hydroxydodecanoyl-CoA (MNXM4926)
Not balanced or not checked.
Compounds:
- C120 Medium chain length Polyhydroxyalkanoate (MNXM1092037; biggM:C120aPHA)
- CoA (MNXM727276; chebi:57287), C21H32N7O16P3S, charge -4, SMILES CC(C)(COP(=O)([O-])OP(=O)([O-])OC[C@H]1O[C@@H](N2C=NC3=C2N=CN=C3N)[C@H](O)[C@@H]1OP(=O)([O-])[O-])[C@@H](O)C(=O)NCCC(=O)NCCS
- Pre existent Polyhydroxyalkanoate granule (MNXM1092425; biggM:PHAg)
- (3R)-3-hydroxydodecanoyl-CoA (MNXM4926; chebi:74276), C33H54N7O18P3S, charge -4, SMILES CCCCCCCCC[C@@H](O)CC(=O)SCCNC(=O)CCNC(=O)[C@H](O)C(C)(C)COP(=O)([O-])OP(=O)([O-])OC[C@H]1O[C@@H](N2C=NC3=C2N=CN=C3N)[C@H](O)[C@@H]1OP(=O)([O-])[O-]

The same reaction in each source database:
- BiGG PHAP2C120 (Poly 3 hydroxyalkanoate polymerase): Coenzyme A + C120 Medium chain length Polyhydroxyalkanoate = (R)-3-Hydroxydodecanoyl-CoA + Pre existent Polyhydroxyalkanoate granule
